Operon: ycbJ
Organism: Escherichia coli K-12 MG1655
Source: RegulonDB 14.5
Location: 971752-972645, forward strand
Promoter sequences: the transcription start is the capital letter

Genes in order:
1. ycbJ (b0919): putative phosphotransferase YcbJ

Transcription units:
- ycbJ, from promoter ycbJp, start -80 from ycbJ, sequence cacttcagccaattttgggaggagtgtcgtaccgttacgattttcctcaatttttcttttCaacaattgatctcattcagg. Weak evidence.
